# IAH1, isoamyl acetate-hydrolyzing esterase 1 homolog (S. cerevisiae) (Macaca mulatta)

Lipid-related gene in the LIPID MAPS Proteome Database (LMP014245). Gene ID 694558. UniProt F7EV90.

Alternate names: isoamyl acetate-hydrolyzing esterase 1 homolog;
Map Location: chromosome:13
GO function: hydrolase activity, acting on ester bonds (IEA)
GO process: lipid metabolic process (IEA)
GO component: extracellular vesicular exosome (IEA)
Domains: Lipase, GDSL; SGNH_hydro-type_esterase_dom